Pathway figure: A Signaling Network Induced by B2 Integrin Controls the Polarization of Lytic Granulesin Cytotoxic Cells.
Paper: A Signaling Network Induced by β2 Integrin Controls the Polarization of Lytic Granulesin Cytotoxic Cells. Minggang Zhang, et al. Sci Signal. ;7(346):ra96-ra96. PMC4205566, F1
Candidate Homo sapiens genes, from OCR of the figure and alias matching: ICAM1, ATM, MAPK1, PTPRJ, SOS1, FLNA, CASP7, FGR, VAV3, LCP2, GRAP2, NCK1, CBLB, ARHGEF7, RASA1, CLTC, PEAK1, PARVG, PXN, ILK, YWHAE, NEDD9, LIMS1, SH2D3C, PTK2B, LPXN, SEC23B, SMARCA2, CYTH4, CASS4, ARAP1, CHN2, FCGR3A, UTRN, KLRB1, TRA2B, USP9X, TEC, MYO1E, IL36R, ERAP1

Caption: (A) Anti-phosphotyrosine (pY) immunoblot of samples used for mass spectrometry analysis. Tyrosine phosphorylated proteins and associated proteins were pulled-down with mAb 4G10 (pY) or isotype control IgG2b mAb MOPC141 (C) from lysates of primary NK cells stimulated on plates for 20 min with BSA only (–), ICAM-1, and human IgG1, as indicated. Samples were eluted with sodium phenyl phosphate, run on SDS-PAGE, and immunoblotted with mAb 4G10. (B) Venn diagram of the number of proteins identified by mass spectrometry in the samples stimulated with ICAM-1 or human IgG1, after subtraction of proteins in the control samples. Selection criteria are described in . (C) Ingenuity Pathway Analysis (IPA, http://www.ingenuity.com) of the proteins identified in the sample stimulated with ICAM-1 (). The intensity of the red color indicates the score from mass spectrometry analysis. (D) Network analysis of the 23 proteins in the sample stimulated with ICAM-1 that had higher scores than the sample stimulated with human IgG1 ().
